Peptidoglycan biosynthesis in Synechococcus sp. (strain JA-2-3B'a(2-13)) (Cyanobacteria bacterium Yellowstone B-Prime)

Class: Cell wall biogenesis

Member: D-alanine--D-alanine ligase, gene ddl (CYB_2109), UniProt Q2JJV2, EC 6.3.2.4
  2 D-alanine + ATP = D-alanyl-D-alanine + ADP + phosphate + H(+) [RHEA:11224]
  Cofactors: Mg(2+), Mn(2+)
  Location: Cytoplasm
  Function: Cell wall formation.
  Evidence for the pathway: by sequence model
Member: Phospho-N-acetylmuramoyl-pentapeptide-transferase, gene mraY (CYB_1146), UniProt Q2JMC1, EC 2.7.8.13
  UDP-N-acetyl-alpha-D-muramoyl-L-alanyl-gamma-D-glutamyl-meso-2,6-diaminopimeloyl-D-alanyl-D-alanine + di-trans,octa-cis-undecaprenyl phosphate = di-trans,octa-cis-undecaprenyl diphospho-N-acetyl-alpha-D-muramoyl-L-alanyl-D-glutamyl-meso-2,6-diaminopimeloyl-D-alanyl-D-alanine + UMP [RHEA:28386]
  Cofactors: Mg(2+)
  Location: Cell inner membrane; Multi-pass membrane protein
  Evidence for the pathway: by sequence model
Member: UDP-N-acetylmuramate--L-alanine ligase, gene murC (CYB_1559), UniProt Q2JL88, EC 6.3.2.8
  UDP-N-acetyl-alpha-D-muramate + L-alanine + ATP = UDP-N-acetyl-alpha-D-muramoyl-L-alanine + ADP + phosphate + H(+) [RHEA:23372]
  Location: Cytoplasm
  Evidence for the pathway: by sequence model
Member: UDP-N-acetylmuramoylalanine--D-glutamate ligase, gene murD (CYB_0292), UniProt Q2JHP5, EC 6.3.2.9
  UDP-N-acetyl-alpha-D-muramoyl-L-alanine + D-glutamate + ATP = UDP-N-acetyl-alpha-D-muramoyl-L-alanyl-D-glutamate + ADP + phosphate + H(+) [RHEA:16429]
  Location: Cytoplasm
  Function: Cell wall formation. Catalyzes the addition of glutamate to the nucleotide precursor UDP-N-acetylmuramoyl-L-alanine (UMA).
  Evidence for the pathway: by sequence model
Member: UDP-N-acetylglucosamine--N-acetylmuramyl-(pentapeptide) pyrophosphoryl-undecaprenol N-acetylglucosamine transferase, gene murG (CYB_2152), UniProt Q2JJR4, EC 2.4.1.227
  di-trans,octa-cis-undecaprenyl diphospho-N-acetyl-alpha-D-muramoyl-L-alanyl-D-glutamyl-meso-2,6-diaminopimeloyl-D-alanyl-D-alanine + UDP-N-acetyl-alpha-D-glucosamine = di-trans,octa-cis-undecaprenyl diphospho-[N-acetyl-alpha-D-glucosaminyl-(1->4)]-N-acetyl-alpha-D-muramoyl-L-alanyl-D-glutamyl-meso-2,6-diaminopimeloyl-D-alanyl-D-alanine + UDP + H(+) [RHEA:31227]
  Location: Cell inner membrane; Peripheral membrane protein; Cytoplasmic side
  Function: Cell wall formation. Catalyzes the transfer of a GlcNAc subunit on undecaprenyl-pyrophosphoryl-MurNAc-pentapeptide (lipid intermediate I) to form undecaprenyl-pyrophosphoryl-MurNAc-(pentapeptide)GlcNAc (lipid intermediate II).
  Evidence for the pathway: by sequence model
